Leptophos
Mus musculus, Comparative Toxicogenomics Database, MeSH D010773

Interactions in context:
- Leptophos binds to and results in increased activity of NR1I2 protein (PMID 21115097)
